A compound

Properties
  Formula: C5H9N2O6PR2

Reactions
  ATP + Myosin heavy chain <=> ADP + this compound (R04023, EC 2.7.11.7)

Name of this compound: Myosin heavy-chain phosphate
KEGG compound C03874

Comment
  Generic compound in reaction hierarchy

Cross-references
  PubChem: 6608
